p-Methoxycinnamic acid ethyl ester
KEGG compound C10476
Also called: Ethyl p-methoxycinnamate

## Properties
* Formula: C12H14O3
* Exact mass: 206.0943
* Mol weight: 206.24

## Cross-references
* CAS: 1929-30-2
* PubChem: 12659
* KNApSAcK: C00002758
* NIKKAJI: J199.748C
